Diphtheria Toxin
Homo sapiens, Comparative Toxicogenomics Database, MeSH D004167

Diphtheria Toxin results in decreased phosphorylation of protein:
- AKT1, MAPK1, MAPK3 (PMID 32695675)

Diphtheria Toxin results in decreased expression of protein:
- HIF1A, VEGFA (PMID 32695675)

Interactions in context:
- Diphtheria Toxin affects the expression of and results in decreased phosphorylation of EGFR protein (PMID 32695675)
- Diphtheria Toxin inhibits the reaction [sodium arsenite results in increased phosphorylation of EGFR protein] (PMID 32695675)

Effects on cell and tissue processes:
- Diphtheria Toxin results in decreased cell chemotaxis, in A549 Cells (PMID 32695675)
- Diphtheria Toxin results in decreased cellular metabolic process, in A549 Cells (PMID 32695675)
